Pathway: pentose phosphate pathway
Organism: Bacteroides thetaiotaomicron (strain ATCC 29148 / DSM 2079 / JCM 5827 / CCUG 10774 / NCTC 10582 / VPI-5482 / E50)

Class: Carbohydrate degradation

Sub-pathway: D-glyceraldehyde 3-phosphate and beta-D-fructose 6-phosphate from D-ribose 5-phosphate and D-xylulose 5-phosphate (non-oxidative stage)
Step 2 of 3: Transaldolase, gene tal (BT_1658), UniProt Q8A767, EC 2.2.1.2
  D-sedoheptulose 7-phosphate + D-glyceraldehyde 3-phosphate = D-erythrose 4-phosphate + beta-D-fructose 6-phosphate [RHEA:17053]
  Location: Cytoplasm
  Function: Transaldolase involved in the non-oxidative phase in the pentose phosphate pathway. Catalyzes the reversible conversion of sedoheptulose-7-phosphate and D-glyceraldehyde 3-phosphate into erythrose-4-phosphate and beta-D-fructose 6-phosphate. Transaldolase is important for the balance of metabolites in the pentose-phosphate pathway.
  Evidence for the pathway: by sequence model
